Organism: Mus musculus

Ligands in cell-cell communication lists:
1. Bgn (Biglycan): listed by Baccin 2020, Cain 2020, CellTalkDB, ConnectomeDB2025, LIANA mouse consensus, OmniPath ligrecextra, Skelly 2018; inferred from the human pair; ecm ligand; curators' verdict: correct; PMID 26689330, 16025156, 24480070, 23350913
2. S100a8 (Protein S100-A8): listed by Cain 2020, CellTalkDB, ConnectomeDB2025, LIANA mouse consensus, OmniPath ligrecextra, Skelly 2018; inhibition; PMID 24103748, 17767165, 26329314, 28137827
3. Sftpd (Pulmonary surfactant-associated protein D): listed by Cain 2020, CellTalkDB, ConnectomeDB2025, LIANA mouse consensus, OmniPath ligrecextra, Skelly 2018; inferred from the human pair; PMID 22675254, 16834340, 18990700
4. Hsp90b1 (Endoplasmin): listed by Cain 2020, CellTalkDB, ConnectomeDB2025, LIANA mouse consensus, OmniPath ligrecextra; inferred from the human pair; PMID 28056051, 11912201, 11584270
5. S100a9 (Protein S100-A9): listed by Cain 2020, CellTalkDB, ConnectomeDB2025, LIANA mouse consensus, OmniPath ligrecextra; stimulation; PMID 28498464, 17767165, 28137827
6. Hmgb1 (High mobility group protein B1): listed by CellTalkDB, ConnectomeDB2025, NicheNet v1, OmniPath ligrecextra; inferred from the human pair; predicted; stimulation; PMID 29567318, 20348922, 20547845, 20067962, 16267105, 23519706
7. Retn (Resistin): listed by CellChatDB v2, CellTalkDB, ConnectomeDB2025, LIANA mouse consensus; RESISTIN signalling; secreted signaling; inferred from the human pair; PMID 30809105, 26917360, 19754671
8. Apob (Apolipoprotein B-100): listed by CellTalkDB, LIANA mouse consensus, OmniPath ligrecextra; PMID 31858317, 32196115
9. Cd14 (Monocyte differentiation antigen CD14): listed by CellTalkDB, LIANA mouse consensus, OmniPath ligrecextra; stimulation; PMID 27986454, 12196527, 11745332, 17535871, 32196115
10. Cxcl10 (C-X-C motif chemokine 10): listed by CellTalkDB, ConnectomeDB2025, LIANA mouse consensus; PMID 28724396
11. Fga (Fibrinogen alpha chain): listed by CellTalkDB, LIANA mouse consensus, OmniPath ligrecextra; PMID 29038008, 32196115, 24661950
12. Fgb (Fibrinogen beta chain): listed by ConnectomeDB2025, LIANA mouse consensus, OmniPath ligrecextra; inferred from the human pair; PMID 24661950, 32196115
13. Fgg (Fibrinogen gamma chain): listed by ConnectomeDB2025, LIANA mouse consensus, OmniPath ligrecextra; inferred from the human pair; PMID 24661950, 32196115
14. Hspa1a (Heat shock 70 kDa protein 1A): listed by Cain 2020, LIANA mouse consensus, OmniPath ligrecextra; PMID 22528050
15. S100a1 (Protein S100-A1): listed by CellTalkDB, ConnectomeDB2025, LIANA mouse consensus; inferred from the human pair; PMID 24833748
16. Angptl2 (Angiopoietin-related protein 2): listed by CellChatDB v2, LIANA mouse consensus; ANGPTL signalling; secreted signaling; PMID 24478758
17. Dcn (Decorin): listed by ConnectomeDB2025, LIANA mouse consensus; inferred from the human pair; PMID 22087031
18. Defb3 (Beta-defensin 3): listed by ConnectomeDB2025, OmniPath ligrecextra; PMID 12411706, 19735472
19. Defb4 (Beta-defensin 4): listed by Baccin 2020, Cain 2020; secreted ligand; curators' verdict: not expressed; PMID 12411706
20. Hp (Haptoglobin): listed by ConnectomeDB2025, LIANA mouse consensus; inferred from the human pair; PMID 31076532
21. Hspa4 (Heat shock 70 kDa protein 4): listed by ConnectomeDB2025, LIANA mouse consensus; PMID 27925208
22. Irak4 (Interleukin-1 receptor-associated kinase 4): listed by LIANA mouse consensus, OmniPath ligrecextra; PMID 21829704, 21220427, 17635639, 32196115
23. Mmp9 (Matrix metalloproteinase-9): listed by CellTalkDB, ConnectomeDB2025; PMID 23827939, 21873432
24. Tnc (Tenascin): listed by CellTalkDB, ConnectomeDB2025; PMID 19561617, 29150600
25. A0A0R4J0D9: listed by OmniPath ligrecextra; PMID 12411706, 19735472
26. Ahsg (Alpha-2-HS-glycoprotein): listed by ConnectomeDB2025; inferred from the human pair; PMID 22842477
27. Anxa2 (Annexin A2): listed by ConnectomeDB2025; inferred from the human pair; PMID 19965653
28. Ccn1 (CCN family member 1): listed by ConnectomeDB2025; inferred from the human pair; PMID 32144270
29. Cd36 (Platelet glycoprotein 4): listed by OmniPath ligrecextra; PMID 20037584
30. Cirbp (Cold-inducible RNA-binding protein): listed by ConnectomeDB2025; PMID 24097189
31. Crp (C-reactive protein): listed by CellTalkDB; PMID 20670634
32. Dcpp3: listed by Baccin 2020; other ligand; curators' verdict: not expressed
33. Defb2 (Beta-defensin 2): listed by ConnectomeDB2025; PMID 12411706
34. Defb5 (Beta-defensin 5): listed by OmniPath ligrecextra; PMID 12411706, 19735472
35. Fcna: listed by ConnectomeDB2025; PMID 28844702
36. Heme: listed by MEBOCOST; metabolite receptor; PMID 33374506, 27821769
37. Hspa1b (Heat shock 70 kDa protein 1B): listed by OmniPath ligrecextra; PMID 22528050
38. Lgals9 (Galectin-9): listed by ConnectomeDB2025; PMID 34369876
39. Nampt (Nicotinamide phosphoribosyltransferase): listed by ConnectomeDB2025; inferred from the human pair; PMID 26272519
40. Prg4 (Proteoglycan 4): listed by ConnectomeDB2025; inferred from the human pair; PMID 26643105
41. Q91V77: listed by OmniPath ligrecextra; PMID 24833748
42. Rbp4 (Retinol-binding protein 4): listed by ConnectomeDB2025; inferred from the human pair; PMID 33214151
43. Rps27a (Ubiquitin-ribosomal protein eS31 fusion protein): listed by OmniPath ligrecextra
44. S100a4 (Protein S100-A4): listed by ConnectomeDB2025; inferred from the human pair; PMID 24643522
45. Saa1 (Serum amyloid A-1 protein): listed by ConnectomeDB2025; PMID 35247611
46. Saa3 (Serum amyloid A-3 protein): listed by ConnectomeDB2025; PMID 23858030
47. Sbp (Prostatic spermine-binding protein): listed by OmniPath ligrecextra; PMID 20802527
48. Sbpl: listed by ConnectomeDB2025; inferred from the human pair; PMID 20802527
49. Sftpa1 (Pulmonary surfactant-associated protein A): listed by ConnectomeDB2025; inferred from the human pair; PMID 16754682
50. Tnfsf9 (Tumor necrosis factor ligand superfamily member 9): listed by NicheNet v1; predicted
51. Uba52 (Ubiquitin-ribosomal protein eL40 fusion protein): listed by OmniPath ligrecextra
52. Ubb (Polyubiquitin-B): listed by OmniPath ligrecextra
53. Ubc (Polyubiquitin-C): listed by OmniPath ligrecextra
54. Wnt5a (Protein Wnt-5a): listed by ConnectomeDB2025; inferred from the human pair; PMID 31098409
55. Zg16 (Zymogen granule membrane protein 16): listed by Cain 2020

Receptor: Tlr4
Protein name: Toll-like receptor 4